3',5'-cyclic di-GMP biosynthesis in Shigella boydii serotype 4 (strain Sb227)

Class: Purine metabolism

Member: Diguanylate cyclase DosC, gene dosC (SBO_1566/SBO_1567), UniProt Q320T0, EC 2.7.7.65
  2 GTP = 3',3'-c-di-GMP + 2 diphosphate [RHEA:24898]
  Cofactors: heme, Mg(2+)
